# ESRRB (estrogen related receptor beta)

Organism: Homo sapiens
Source: TRRUST v2
Content: regulatory links found by sentence-based text mining and checked by hand

Targets, direction not stated (1):
- BCAS2 (BCAS2 pre-mRNA processing factor): PMID 24667650
